MNXR137670: L-Lactate dehydrogenase (methylmenaquinone-7)

Reaction: (S)-lactate (MNXM1371363) + methylmenaquinone 7 (MNXM1755) = methymenaquinol 7 (MNXM1843) + pyruvate (MNXM23)
Not balanced or not checked.
EC numbers: 1.1.2.3 (L-lactate dehydrogenase (cytochrome))

The same reaction in each source database:
- ModelSEED rxn13720 (L-Lactate dehydrogenase (methylmenaquinone-7); L-LACD5): L-Lactate + methylmenaquinone 7 = Pyruvate + methymenaquinol 7
